Pathway: dUMP biosynthesis
Organism: Dictyoglomus thermophilum (strain ATCC 35947 / DSM 3960 / H-6-12)

Class: Pyrimidine metabolism

Sub-pathway: dUMP from dCTP
Step 1 of 1: dCTP deaminase, dUMP-forming, gene dcd (DICTH_1754), UniProt B5YB40, EC 3.5.4.30
  dCTP + 2 H2O = dUMP + NH4(+) + diphosphate [RHEA:19205]
  Evidence for the pathway: by sequence model

Sub-pathway: dUMP from dCTP (dUTP route)
Step 2 of 2: Deoxyuridine 5'-triphosphate nucleotidohydrolase, gene dut (DICTH_0673), UniProt B5YDD8, EC 3.6.1.23
  dUTP + H2O = dUMP + diphosphate + H(+) [RHEA:10248]
  Cofactors: Mg(2+)
  Function: This enzyme is involved in nucleotide metabolism: it produces dUMP, the immediate precursor of thymidine nucleotides and it decreases the intracellular concentration of dUTP so that uracil cannot be incorporated into DNA.
  Evidence for the pathway: by sequence model
